SynGO synapse annotation of Dlgap1
GO-CAM causal activity model. Organism: Rattus norvegicus.
Rationale: Fig 3 Neuronal activity potentiates GLKAP-DLG2 interaction Literal: "We next analyzed the effect of neuronal activity on GKAP-DLC2 interaction. To enhance neuronal activity, we used a specific blocker of transient outward voltage-dependent potassium currents, 4-AP (1 mM. BRET signal between RLuc8- GKAP and Venus-DLC2 in hippocampal neurons was recorded before and during 4-AP exposure (Fig. 3A)."After 4-AP exposure, the mean BRET signal increased in soma and dendrites" Fig 6 GKAP-DLC2 interaction enhances NMDA synaptic currents Literal "Because GKAP-DLC2 interaction promotes synaptic localizationb of PSD-95, we investigated the modulatory role of this protein assembly on endogenous NMDA current. Neurons transfected with CFP-GKAP or CFP-GKAPmut were recorded in the whole-cell configuration using the patch-clamp technique and transiently perfused with NMDA. GKAP induced a increase in NMDA currents. " We further studied the modulatory action of the GKAP-DLC2 interaction on NMDA current at the synaptic level by analyzing the slow component of miniature excitatory postsynaptic currents (mEPSCs) carried by NMDA currents. The NMDA component was measured 7 mseconds after the peak amplitude of averaged mEPSCs, in untransfected neurons or neurons transfected with GKAP or GKAPmut. Overexpression of GKAP significantly (P,0.05) increased the amplitude of the synaptic NMDA component.". Experimental description: Mouse hippocampal cultures Literal "Hippocampal neuronal primary cultures were prepared from embryonic day 17.5 mice and grown in neurobasal medium" 21/11/2017 Pim - Overexpressed DLGAP1 protein is from rat species. Personal communication with the author: "the GKAP1a cDNA was from rat." - Annotation to the rat species was made.

Annotated activities:
1. structural constituent of postsynaptic density, enabled by Dlgap1 [PMID 22328512]
   occurs in: glutamatergic synapse (part of hippocampal formation) [PMID 22328512]

Gene products: Dlgap1